# 2-Amino-3-carboxymuconate semialdehyde
KEGG compound C04409
Also called: 2-Amino-3-(3-oxoprop-1-enyl)-but-2-enedioate; 2-Amino-3-(3-oxoprop-1-en-1-yl)but-2-enedioate

[Properties]
  Formula: C7H7NO5
  Exact mass: 185.0324
  Mol weight: 185.13

[Reactions]
  3-Hydroxyanthranilate + Oxygen <=> 2-Amino-3-carboxymuconate semialdehyde (R02665, EC 1.13.11.6)
  Quinolinate + H2O <=> 2-Amino-3-carboxymuconate semialdehyde (R04293)
  2-Amino-3-carboxymuconate semialdehyde <=> 2-Aminomuconate semialdehyde + CO2 (R04323, EC 4.1.1.45)

[Pathways]
  Tryptophan metabolism (map00380)
  Metabolic pathways (map01100)
  Biosynthesis of cofactors (map01240)

[Modules]
  Tryptophan metabolism, tryptophan => kynurenine => 2-aminomuconate (M00038)
  NAD biosynthesis, tryptophan => quinolinate => NAD (M00912)

[Cross-references]
  PubChem: 7044
  NIKKAJI: J413.580F
